# omega-hydroxypalmitate O-feruloyl transferase
EC 2.3.1.188
Class: Transferases > Acyltransferases > Transferring groups other than aminoacyl groups
Systematic name: feruloyl-CoA:16-hydroxypalmitate feruloyltransferase
Also called: hydroxycinnamoyl-CoA omega-hydroxypalmitic acid O-hydroxycinnamoyltransferase; HHT

[Reaction]
* feruloyl-CoA + 16-hydroxypalmitate = CoA + 16-feruloyloxypalmitate

[Reactions in KEGG]
* Feruloyl-CoA + 16-Hydroxypalmitate <=> CoA + 16-Feruloyloxypalmitate (R09106)

[Substrates]
* feruloyl-CoA; 16-hydroxypalmitate

[Products]
* CoA; 16-feruloyloxypalmitate

[Pathways]
* Cutin, suberine and wax biosynthesis (map00073)

[Comment]
* p-Coumaroyl-CoA and sinapoyl-CoA also act as substrates. The enzyme is widely distributed in roots of higher plants.

[Orthologs]
* omega-hydroxypalmitate O-feruloyl transferase (HHT1, K15400): Arabidopsis AT1G03390, DCF, RWP1, FACT

[History]
* EC 2.3.1.188 created 2009

[References]
* Lotfy S et al. Formation of feruloyloxypalmitic acid by an enzyme from wound-healing potato tuber discs. Phytochemistry 35:1419-1424 (1994)
* Lotfy S Javelle F and Negrel J. Distribution of hydroxycinnamoyl-CoA omega-hydroxypalmitic acid O-hydroxycinnamoyltransferase in higher plants. Phytochemistry 40:389-391 (1995)
* Lotfy S Javelle F and Negrel J. Purification and characterization of hydroxycinnamoyl-CoA omega-hydroxypalmitic acid O-hydroxycinnamoyltransferase from tobacco (Nicotiana tabacum L.) cell-suspension cultures. Planta 199:475-480 (1996)
